Automatic matches of the figure's words to Homo sapiens gene names (unchecked): IFNAR1, IFNAR2, IFNG, TYK2, STAT1, HERC5, RSAD2, TLR3, TLR8, TLR7, IFIH1, TRAF6, TRAF3, IRF3, IRF7, TRIM56

Caption: Summary diagram showing potential points in endometrial cell signaling pathways which may be influenced by BVDV infection. (A) Many cell types respond to viral infection by production of type 1 interferons. IFNA and IFNB have similar structure and biological actions to the bovine pregnancy recognition factor IFNT. All three type 1 IFNs bind to interferon alpha and beta receptor subunits 1 and 2 (IFNAR1 and IFNAR2) to initiate cell signaling via the Janus activated kinases (JAKs) and tyrosine kinase 2 (TYK2) pathways. This phosphorylates STAT1 and STAT2, which then dimerise and combine with interferon regulatory factor 9 (IRF9) to form interferon stimulatory gene factor 3 gamma (ISGF3G) which translocates to the nucleus and activates interferon stimulated response elements (ISRE) to induce transcription of ISGs. We showed previously that ncpBVDV-1 infection of endometrial cells inhibited transcription of IFNAR1, IFNAR2, TYK2, STAT1, STAT2, and IRF9 (). Inhibition of this pathway will reduce transcription of most ISGs, as confirmed in the present study. ISGs shown in green were inhibited by ncpBVD-1 whereas TRIM56, shown in red, was stimulated. Possible effects of these changes in gene transcription on processes important for placental establishment are suggested (, ). (B) In order to infect cells, BVDV is taken up by endocytosis and incorporated into the endosome, where it may be sensed by TLR3 or TLR7/8. For replication to occur, viral RNA is released into the cytoplasm where it can be detected by the pattern recognition receptors DDX58, which recognizes ssRNA, and IFIH1, which targets dsRNA during the RNA replication phase. TLR and PRR then signal via TNF receptor associated factors 3 and 6 (TRAF3, TRAF6) and IRF3 or IRF7 to increase transcription of type 1 IFN. Virus encoded Npro suppresses the type I IFN response by causing proteolysis of IRF3. TRIM56 is an E3 ligase which interacts with Npro to promote its anti-viral activity. Erns is a viral envelope glycoprotein with ribonuclease activity which can degrade viral RNA mainly in endosomal compartments, so preventing activation of the TLR3 and TLR7 signaling pathways. GBP4 is an IFN-induced GTPase which can disrupt TRAF6 mediated polyubiquitination of IRF7, a prerequisite for IRF7 activation (). We show here that basal expression of DDX58 and GBP4 was inhibited and TRIM56 expression was stimulated by both KY and HO, but only HO was able to inhibit IFNT-stimulated transcription of GBP4 and IFIH1.
Paper: Comparison of the Ability of High and Low Virulence Strains of Non-cytopathic Bovine Viral Diarrhea Virus-1 to Modulate Expression of Interferon Tau Stimulated Genes in Bovine Endometrium. Kai Wang, et al. Front Vet Sci. 2021;8:659330. PMC8062762, F4
Pathway figure: Summary diagram showing potential points in endometrial cell signaling pathways which may be influenced by BVDV infection
